# Signaling by Humanin
Organism: Homo sapiens
Source: CellPhoneDB v5

Ligand -> receptor pairs (+ joins subunits):
MT-RNR2 -> FPR3 (ligand-receptor)
MT-RNR2 -> FPR2 (ligand-receptor)

Ligand-side genes: MT-RNR2 (Humanin)
Receptor genes: FPR2 (N-formyl peptide receptor 2); FPR3 (N-formyl peptide receptor 3)